Reaction: 1,2-Diacyl-sn-glycerol (1-(9Z)-octadecenoyl,2-(11Z)-octadecenoyl, 18:1(9Z)/18:1(11Z)) (MNXM145573) + octadecanoate (MNXM236) = Triacylglycerol (18:1(9Z)/18:1(11Z)/18:0) (MNXM728144) + H2O (WATER)
Not balanced or not checked.

The same reaction in each source database:
- ModelSEED: H2O + Triacylglycerol (18:1(9Z)/18:1(11Z)/18:0) = H+ + ocdca + 1,2-Diacyl-sn-glycerol (1-(9Z)-octadecenoyl,2-(11Z)-octadecenoyl, 18:1(9Z)/18:1(11Z))

Names: triacylglycerol acylhydrolase (18:1(9Z)/18:1(11Z)/18:0); R_TAGAH1819Z18111Z180

Source identifiers: ModelSEED rxn35124
MetaNetX MNXR180855
